Pathway figure: Selective autophagy pathways ensure the degradation of specific cargoes but also bulk of proteins
Paper: Mechanisms Regulating the UPS-ALS Crosstalk: The Role of Proteaphagy. Grégoire Quinet, et al. Molecules. 2020 May;25(10):2352. PMC7288101, F2
Candidate Homo sapiens genes, from OCR of the figure and alias matching: PRKAA1, PRKAA2, PRKAB1, PRKAB2, PRKAG1, PRKAG2, PRKAG3, MTOR, GABARAPL2, GABARAPL1, ULK1

Caption: Selective autophagy pathways ensure the degradation of specific cargoes but also bulk of proteins. A complex signaling pathway regulates autophagy and induces the lipidation of ATG8 proteins within the newly formed cup shaped membrane, called phagophore. Recruitment of the autophagy substrate marks the maturation of the autophagosome. The substrate tethering to lipidated ATG8 is ensured by autophagy receptors (R). Autophagosomes then fuse with lysosomes, forming autolysosomes in which trapped substrates are degraded.
